monobromobimane
Sus scrofa, Comparative Toxicogenomics Database, MeSH C028381

Monobromobimane results in decreased activity of protein:
- GSTP1 (PMID 14573868)

Interactions in context:
- GSTP1 protein affects the metabolism of [monobromobimane co-treated with Glutathione] (PMID 14573868)
